5-Pentadecylresorcinol
KEGG compound C10809
Also called: Cardol

## Properties
* Formula: C21H36O2
* Exact mass: 320.2715
* Mol weight: 320.51

## Classification
* Lipids > PK  Polyketides > PK15 Phenolic lipids > PK1503 Alkyl resorcinols and derivatives

## Cross-references
* CAS: 3158-56-3
* PubChem: 12992
* ChEBI: 2120
* LIPIDMAPS: LMPK15030012
* KNApSAcK: C00002662
* NIKKAJI: J167.339D
